Candidate Homo sapiens genes, from OCR of the figure and alias matching: HGF, IGF1R, CCK, EGFR, LRP6, SRC, GSKIP, APC, PTEN, SMAD4, CTNNB1, MTOR
Candidate Mus musculus genes, from OCR of the figure and alias matching: Hgf, Igf1r, Cck, Egfr, Lrp6, Src, Gskip, Apc, ras, Pten, Smad4, Ctnnb1, Mtor, Csl

Caption: A simplified representation of oncogenic signaling cascades in pancreatic cancer. a ∣ Binding of ligands to receptors for integrins, VEGF, EGFR, CCK-B/gastrin, HGF and IGF-I activates signaling cascades including the PI3K–Akt and Ras pathways, which affect downstream targets such as NFκB, mTOR and MAPK. FADK binds to integrin receptors and Src to growth factor receptors. FADK–Src interaction increases the activity of FADK. PTEN has the opposite effect to PI3K and inhibits the Akt pathway. Proteasomes degrade IκB, which normally inhibits NFκB. b ∣ Binding of TGF-β forms a complex with TGFBR1 and TGFBR2, which leads to phosphorylation of SMAD2 and SMAD3. These proteins form a complex with SMAD4, which migrates to the nucleus to activate gene transcription. c ∣ The embryonic signaling pathways. Binding of hedgehog proteins to PTC1 releases inhibition of SMO, which leads to activation of downstream targets such as GLI 1. Activation of Notch by its ligands Delta and Jagged leads to its proteolytic cleavage by γ-secretase, and releases the cytoplasmic domain which translocates to the nucleus and binds to transcription factors such as CSL. β-catenin is normally destined for proteasomal degradation. In the canonical Wnt–β-catenin pathway, binding of Wnt proteins stabilizes β-catenin and induces its translocation to the nucleus. β-catenin forms a complex with the TCF–LEF transcription factors to initiate gene expression. Abbreviation: CD, cytoplasmic domain.
Paper: Pancreatic cancer: molecular pathogenesis and new therapeutic targets. Han H. Wong, et al. Nat Rev Gastroenterol Hepatol. ;6(7):412-422. PMC2882232, F2
Pathway figure: Simplified representation of oncogenic signaling cascades in pancreatic cancer
